 4-hydroxy-2-ketovalerate aldolase (4-hydroxy-2-oxovalerate aldolase, mhpE, UniProt P51020)

Organism: Escherichia coli K-12
EC: 4.1.3.39

Reactions catalysed:
4-hydroxy-2-oxopentanoate => Pyruvic acid + Acetaldehyde

Function:
Involved in 4-hydroxy-2-oxovalerate aldolase activity. Catalyzes the retro-aldol cleavage of 4-hydroxy-2- oxopentanoate to pyruvate and acetaldehyde. Is involved in the meta-cleavage pathway for the degradation of 3-phenylpropanoate.